MNXR113091: S-adenosyl-L-methionine:tricin 4'-O-methyltransferase

Reaction: S-adenosyl-L-homocysteine (MNXM1102167) + H(+) (MNXM1) + 3',4',5'-O-trimethyltricetin (MNXM2478) = S-adenosyl-L-methionine (MNXM1363767) + 3',5'-di-O-methyltricetin (MNXM1632)
Mass and charge balanced.
Compounds:
- S-adenosyl-L-homocysteine (MNXM1102167; chebi:57856), C14H20N6O5S, charge 0, SMILES NC1=NC=NC2=C1N=CN2[C@@H]1O[C@H](CSCC[C@H]([NH3+])C(=O)[O-])[C@@H](O)[C@H]1O
- H(+) (MNXM1; mnx:PROTON), H, charge 1, SMILES [H+]
- 3',4',5'-O-trimethyltricetin (MNXM2478; chebi:60020), C18H15O7, charge -1, SMILES COC1=CC(C2=CC(=O)C3=C(C=C([O-])C=C3O)O2)=CC(OC)=C1OC
- S-adenosyl-L-methionine (MNXM1363767; chebi:59789), C15H23N6O5S, charge 1, SMILES C[S+](CC[C@H]([NH3+])C(=O)[O-])C[C@H]1O[C@@H](N2C=NC3=C2N=CN=C3N)[C@H](O)[C@@H]1O
- 3',5'-di-O-methyltricetin (MNXM1632; chebi:60016), C17H13O7, charge -1, SMILES COC1=CC(C2=CC(=O)C3=C(C=C([O-])C=C3O)O2)=CC(OC)=C1O
EC numbers: 2.1.1.169 (tricetin 3',4',5'-O-trimethyltransferase)

The same reaction in each source database:
- KEGG R09678 (S-adenosyl-L-methionine:tricin 4'-O-methyltransferase): S-Adenosyl-L-methionine + Tricin <=> S-Adenosyl-L-homocysteine + 3',4',5'-O-Trimethyltricetin
- MetaCyc RXN-11584 (3',5'-O-dimethyltricetin 4'-O-methyltransferase; FOMT; S-adenosyl-L-methionine:tricetin 3',4',5'-O-trimethyltransferase; TaCOMT1; TaOMT1; TaOMT2): S-adenosyl-L-methionine + tricin => H+ + S-adenosyl-L-homocysteine + 3',4',5'-O-trimethyltricetin
- Rhea 27501: 3',5'-di-O-methyltricetin + S-adenosyl-L-methionine = 3',4',5'-O-trimethyltricetin + S-adenosyl-L-homocysteine + H(+)
- ModelSEED rxn16522 (S-adenosyl-L-methionine:tricin 4'-O-methyltransferase; 3',5'-O-dimethyltricetin 4'-O-methyltransferase; FOMT; R09678; S-adenosyl-L-methionine:tricetin 3',4',5'-O-trimethyltransferase; TaCOMT1; TaOMT1; TaOMT2): S-Adenosyl-L-methionine + Tricin = S-Adenosyl-homocysteine + H+ + 3',4',5'-O-Trimethyltricetin
